MNXR116902: paspalate isomerase

Reaction: lysergic acid = Paspalic acid
Mass and charge balanced.
Compounds:
- lysergic acid (MNXM738780; chebi:6604), C16H16N2O2, charge 0, SMILES CN1C[C@H](C(=O)O)C=C2C3=CC=CC4=C3C(=CN4)C[C@H]21
- Paspalic acid (MNXM8991; keggC:C22432), C16H16N2O2, charge 0, SMILES CN1CC(C(=O)O)=C[C@@H]2C3=CC=CC4=C3C(=CN4)C[C@H]21
EC numbers: 5.3.3

The same reaction in each source database:
- KEGG R12829: Paspalic acid <=> Lysergic acid
- MetaCyc RXN-11395 (paspalate isomerase): paspalate => lysergic acid
- ModelSEED rxn21778 (RXN-11395.c; paspalate isomerase): ergoline-8-carboxylic acid = Lysergic acid
